Csnk1g2: innate immunity interactions
Curated in InnateDB. Organism: Mus musculus.

Complex of 291 interactors (physical association; G3bp1 rna, Mug1 rna, Sepsecs rna, Kif24 rna, Rtn3 rna, Tmem210 rna, Bpifb5 rna, Bcas1 rna, Mamld1 rna, 4933411K16Rik rna, Mfge8 rna, Tead3 rna, Cope rna, P4htm rna, Dnttip1 rna, Rab11fip2 rna, Dnajc10 rna, Src rna, Fbxo28 rna, Fstl4 rna, Mrpl15 rna, Zc3h10 rna, Mob3b rna, Mt4 rna, Bdkrb1 rna, Hmox1 rna, 6030452D12Rik rna, Ubr3 rna, Ikbke rna, Ctnna1 rna, Dcaf7 rna, Kndc1 rna, Camk1g rna, Dcaf5 rna, Hira rna, Ranbp2 rna, Kpnb1 rna, Mink1 rna, BC025446 rna, 1700019G17Rik rna, Ddx17 rna, Taar9 rna, Pgf rna, Mapk8ip2 rna, Rps2 rna, Slc25a4 rna, Chid1 rna, Slc25a1 rna, Pycrl rna, Tmprss3 rna, Gm6460 rna, Draxin rna, Tnxb rna, Fus rna, Rangap1 rna, Stk17b rna, Gtpbp6 rna, Fgfr4 rna, Miox rna, 2310061C15Rik rna, Tnrc6c rna, Nlrc5 rna, Epn1 rna, Dlst rna, Neu1 rna, Asb13 rna, Rere rna, Luc7l2 rna, Srsf1 rna, Ccnc rna, Ebf4 rna, Chd4 rna, Mknk2 rna, Hadh rna, Scarf2 rna, 2310036O22Rik rna, Acsf2 rna, Cxcr4 rna, Ddi2 rna, Mtch2 rna, Zfp692 rna, Ifngr2 rna, March6 rna, Rundc3a rna, Snhg3 rna, Kpna2 rna, Sox15 rna, BC005537 rna, Hdac10 rna, Pcsk7 rna, Npm3 rna, Pfkl rna, Gabarap rna, Serpina10 rna, Ddx51 rna, Sdk2 rna, Csnk1g2 rna, Pi4ka rna, Rnf115 rna, Sumo3 rna, Gnpat rna, Masp2 rna, Tbrg4 rna, Vamp2 rna, Sdf2l1 rna, Alg9 rna, Cth rna, Parvg rna, Tssk5 rna, Sh3rf1 rna, Zranb2 rna, Sec24c rna, Recql5 rna, Psmd6 rna, Parl rna, Rsl24d1 rna, Rnf5 rna, Mdn1 rna, Rab4b rna, Rexo1 rna, Thumpd3 rna, Atp13a2 rna, Pou2af1 rna, Timm23 rna, Chd3 rna, Tmbim6 rna, Ifrd2 rna, Srsf5 rna, Gnas rna, Smg5 rna, Hnrnpab rna, Mal rna, Pex19 rna, Srpr rna, Rnf4 rna, Olfr1163 rna, Traf2 rna, Bap1 rna, Aspa rna, Shisa5 rna, Acaca rna, Ddx50 rna, Olfr684 rna, Rbx1 rna, Coq6 rna, Dtnb rna, Eif4g1 rna, Morc2a rna, Opn5 rna, Anapc2 rna, Lrrc33 rna, Rabggtb rna, Pdia6 rna, Tcf3 rna, Glt8d1 rna, Wdr61 rna, Inhbb rna, Adnp2 rna, Ilf3 rna, Ubp1 rna, Ranbp3 rna, R3hdm1 rna, Mcm7 rna, Xrn2 rna, Hiat1 rna, Mcm4 rna, Pa2g4 rna, P2rx4 rna, Dand5 rna, Slc29a1 rna, Elovl1 rna, Ccna2 rna, Rbm38 rna, Dtymk rna, Appbp2 rna, ORF61 rna, Mef2d rna, Mkrn1 rna, Tkt rna, Ddx49 rna, Dgkz rna, Amy1 rna, Nat10 rna, Ankzf1 rna, Cabin1 rna, Ptp4a2 rna, Lactb2 rna, Pml rna, Imp3 rna, Polr2d rna, Bst2 rna, Emd rna, 2010204K13Rik rna, D4Wsu53e rna, Lrrc71 rna, Rcl1 rna, Arhgap23 rna, Ahcy rna, Bhlhe40 rna, Cyb5r1 rna, Bag3 rna, Ivns1abp rna, Lphn1 rna, Ak2 rna, Spcs3 rna, Tug1 rna, Nedd8 rna, B4galt1 rna, Pitpnm2 rna, 2410001C21Rik rna, Actc1 rna, Rasal1 rna, Rnf123 rna, TDPOZ1 rna, 1300001I01Rik rna, Xrcc6bp1 rna, Rer1 rna, Cyb5b rna, Pcnp rna, Stmn1 rna, Nup62 rna, Gna11 rna, Ncapd2 rna, Dpp7 rna, Vipas39 rna, Arfgap1 rna, Cd72 rna, Mll2 rna, Klhdc2 rna, Mll3 rna, Rmnd1 rna, 2810008D09Rik rna, Wdr77 rna, Slc35c2 rna, Tlk2 rna, Pdcd6 rna, Irf3 rna, Rgl2 rna, Rrnad1 rna, Clk1 rna, BC005624 rna, Zcchc17 rna, Fermt3 rna, Dync1li1 rna, Ing4 rna, Ace rna, Mettl22 rna, Tef rna, Dnaja3 rna, Pafah1b3 rna, Pdcd11 rna, Atp2a1 rna, Sall1 rna, Ctsa rna, Atg4d rna, Rbm6 rna, Slc25a12 rna, Psmb7 rna, Dctn2 rna, Ino80 rna, Chtop rna, Fbxl3 rna, Bmi1 rna, Csnk1d rna, Arl1 rna, Clcn4-2 rna, Tuba3a rna, Oxct1 rna, Trim25 rna, Tbc1d23 rna, Pnp rna, Mbtd1 rna, Trim11 rna, Akt3 rna, Kif1c rna, Prpsap1 rna, Smap2 rna, Larp1 rna, Olfr456 rna, Supt4h1 rna, Spata2 rna, Uhrf1bp1l rna, Sae1 rna). rna immunoprecipitation, B cell, spleen, PMID 23553835